Pathway figure: Isoflurane (ISO) cardiac preconditioning
Paper: Vascular endothelial growth factor regulation of endothelial nitric oxide synthase phosphorylation is involved in isoflurane cardiac preconditioning. Yanan Liu, et al. Cardiovasc Res. 2019 Jan 1;115(1):168-178. PMC6302266, F8

Caption: A schematic view of the signalling transduction pathway of isoflurane (ISO) cardiac preconditioning. Vascular endothelial growth factor (VEGF) in coronary artery endothelium is up-regulated following isoflurane preconditioning. VEGF activates VEGF receptor 2 (VEGFR2) and induces the phosphorylation of Akt. Phosphorylated Akt (p-Akt) specifically phosphorylates the Serine1177 of endothelial nitric oxide synthase (eNOS), which enhances the eNOS activity. The phosphorylated eNOS (p-eNOS) catalyses the substrate L-arginine to form nitric oxide (NO) and L-citrulline. Coronary artery endothelium-derived NO acts as a paracrine mediator to produce the cytotective effect in cardiomyocytes.
